DTTP biosynthesis in Mycoplasmoides pneumoniae (strain ATCC 29342 / M129 / Subtype 1) (Mycoplasma pneumoniae)

Class: Pyrimidine metabolism

Member: Thymidylate synthase, gene thyA (MPN_320), UniProt P78029, EC 2.1.1.45
  dUMP + (6R)-5,10-methylene-5,6,7,8-tetrahydrofolate = 7,8-dihydrofolate + dTMP [RHEA:12104]
  Location: Cytoplasm
  Evidence for the pathway: by sequence model
